naringenin glycoside biosynthesis

Organisms with evidence: Citrus maxima, Citrus x aurantium, Citrus x paradisi, Petunia x hybrida
Source: PlantCyc 17.0

Reaction steps:
1. UDP-α-D-glucose + (2S)-naringenin => UDP + prunin + H+ (EC 2.4.1.185; RXN-5381)
   enzyme: flavanone 7-O-glucosyltransferase [Petunia x hybrida], gene not recorded; inhibited by UDP
   enzyme: flavanone 7-O-glucosyltransferase [Citrus x paradisi], gene not recorded
2. UDP-β-L-rhamnose + prunin => H+ + narirutin + UDP (EC 2.4.1; RXN-7732)
   enzyme: flavanone 7-O-glucoside-6"-O-rhamnosyltransferase [Citrus x aurantium], gene not recorded
3. UDP-β-L-rhamnose + prunin => H+ + UDP + naringin (EC 2.4.1.236; RXN-5002)
   enzyme: flavanone 7-O-glucoside-2"-O-rhamnosyltransferase [Citrus maxima], encoded by C12RT1; inhibited by UDP
   follows step 1

Genes (1): C12RT1

Identifier: PWY-5094
Pathway class: Flavanone Biosynthesis
Linked pathways: (2S)-naringenin -> flavonoid biosynthesis
Expected taxonomic range: Rutaceae
References: PMID 10552686, 16428836, 11397442, 15053528, 12967034, 14738906, 15135655, 15361143, 13715944, 16332119, 2171434, 10626374, 12900888, 12232031, 13864834, 1898019, 1939145

Summary:
General background: Flavanone glycosides such as the sugar derivatives of naringenin (this pathway) and hesperitin (hesperitin glycoside biosynthesis) are the dominant group of flavonoids found in the genus Citrus [PMID 10552686] [PMID 16428836] but are rather minor constituents in the closely related genus Fortunella [PMID 11397442]. The content of flavanone glycosides and their corresponding aglycones undergoes significant changes upon the attack of the phytopathogen Phytophthora citrophthora, the agent for the brown rot lesion in citrus fruits. It was discussed that these compounds participate in the defense mechanism of Citrus species and may act as fungicides [PMID 15053528]. The 2"-O-rhamnoside of naringenin, i.e. naringin has been investigated with respect to its ability to scavenge oxygen free radicals involved in the oxidation of hemoglobin [PMID 12967034], lowering the plasma total cholesterol level [PMID 14738906] and blocking the cytotoxity and apoptosis of cytosine arabinoside (Ara-C), a chemotherapeutical drug used for acute leukemia [PMID 15135655]. The sugar substitution of flavanone glycosides primarily determines the taste of citrus fruits. The bitterness of certain citrus species such as grapefruit (Citrus paradisi), bitter orange (Citrus aurantium) and pummelo (Citrus maxima) is caused by flavanone neohesperidosides, e.g. naringin. Flavanone rutinoside, e.g. narirutin are tasteless and occur predominantly in sweet citrus fruits such as orange (Citrus sinensis) and mandarin (Citrus reticulata) [PMID 15361143]. The chemical reason for bitter or tasteless is how L-rhamnose is attached to the flavanone 7-O-glucosides. The bitter neohesperidoside consists of a rhamnose attached via the C-2 hydroxyl group of glucose (1-2 binding) whereas the tasteless rutinoside have the L-rhamnose attached to the C-6 hydroxyl group of the glucose moiety (1-6 binding) [PMID 13715944]. Interestingly, the seminatural produced dihydrochalcones of flavanones, i.e. naringin dihydrochalcone and neohesperidin dihydrochalcone (NHDC) are up to 1.500 times sweeter than sucrose making them a desired low-calories sweetener and flavor enhancer [PMID 16332119]. About the pathway: The pathway starts with the formation of prunin, i.e. naringenin 7-O-glucoside. The enzyme catalyzing the 7-O-glucosylation has been purified from various plants such as Citrus aurantium, Citrus maxima, Citrus paradisi [PMID 2171434] and Petunia hybrida [PMID 10626374]. However, prunin does not accumulate to a significant amount [PMID 10552686] [PMID 16428836] and is often found in immature fruits [PMID 12900888]. Prunin appears to be further metabolized rather fast forming the diglycosylated flavanones naringin and narirutin. The attachment of L-rhamnose to the various positions of the glucosyl moiety is carried out by position specific flavanone 7-O-glucoside rhamnosyltransferases producing the diglycosyl flavanoids that can accumulate up to 75% of dry weight [PMID 12232031]. L-rhamnose is transferred in plants either via the sugar donor dTDP-rhamnose (dTDP-L-rhamnose biosynthesis II) as reported for mung beans [PMID 13864834] or via the most certainly more general sugar donor UDP-rhamnose (UDP-β-L-rhamnose biosynthesis) [PMID 1898019] [PMID 1939145]. Although the formation of narirutin catalyzed by the UDP-rhamnose:flavanone-7-O-glucoside-6"-O-rhamnosyltransferase has been demonstrated its molecular characterization still requires further research. In contrast, the UDP-rhamnose:flavanone-7-O-glucoside-2"-O-rhamnosyltransferase has been purified to homogeneity [PMID 1939145] and the gene encoding the enzyme isolated and functionally characterized [PMID 15361143].
